Curated lipid reactions of one Homo sapiens enzyme (SwissLipids):

1. 1,2-diacyl-sn-glycero-3-phospho-1D-myo-inositol-3,4,5-trisphosphate + H2O => phosphate + 1,2-diacyl-sn-glycero-3-phospho-1D-myo-inositol-4,5-bisphosphate (RHEA:25018)

This is TPTE2 (Phosphatidylinositol 3,4,5-trisphosphate 3-phosphatase TPTE2, Q6XPS3, 3), Homo sapiens.